# Koolen-De Vries syndrome
KEGG disease H02121
Also called: Chromosome 17q21.31 deletion syndrome; Microdeletion 17q21.31 syndrome
Category: Chromosomal abnormality

Chromosome 17q21.31 deletion syndrome, also known as Koolen-de Vries syndrome, is a clinically recognizable multisystem disorder characterized by mild- to-moderate intellectual disability, hypotonia, and characteristic dysmorphic facial features. Other clinically important features include epilepsy, heart defects, and urogenital anomalies. The syndrome was initially described in association with microdeletions at the 17q21.31 locus; however, heterozygous mutations in KANSL1, a gene within the common deletion region, can produce the phenotype as well.

Genes:
KANSL1 (KAT8 regulatory NSL complex subunit 1)

Classification:
Human diseases in ICD-11 classification > 20 Developmental anomalies > Chromosomal anomalies, excluding gene mutations > LD44  Deletions of the autosomes

Cross-references:
ICD-11: LD44.H0
MeSH: C566476
OMIM: 610443

References:
Myers KA et al. The epileptology of Koolen-de Vries syndrome: Electro-clinico-radiologic findings in 31 patients. Epilepsia 58:1085-1094 (2017) doi:10.1111/epi.13746
Koolen DA et al. Mutations in the chromatin modifier gene KANSL1 cause the 17q21.31 microdeletion syndrome. Nat Genet 44:639-41 (2012) doi:10.1038/ng.2262
Zollino M et al. Mutations in KANSL1 cause the 17q21.31 microdeletion syndrome phenotype. Nat Genet 44:636-8 (2012) doi:10.1038/ng.2257
Koolen DA et al. The Koolen-de Vries syndrome: a phenotypic comparison of patients with a 17q21.31 microdeletion versus a KANSL1 sequence variant. Eur J Hum Genet 24:652-9 (2016) doi:10.1038/ejhg.2015.178
